A drug group

## Class
* Neuropsychiatric agent
* DG01472  Dopamine agonist

This drug group is Dopamine D3-receptor agonist.
KEGG drug group DG01469

## Members
* Dopamine
* D07870  Dopamine (INN)
* D00633  Dopamine hydrochloride (JP17/USP)  <JP/US>
* Dopexamine
* D03891  Dopexamine (USAN/INN)
* D03892  Dopexamine hydrochloride (USAN)
* Pramipexole
* D05575  Pramipexole (USAN/INN)
* D00559  Pramipexole dihydrochloride (USP); Pramipexole hydrochloride hydrate (JAN)  <JP/US>
* D00059  Levodopa (JP17/USP/INN)  <JP/US>
* D05682  Quinpirole hydrochloride (USAN)
* D07305  Piribedil (INN)
